iAT_PLT_636: Cysteine Metabolism
Organism: Homo sapiens
5 reactions and 4 genes.

reaction | equation | compartment | EC | gene rule | PMID
Sulfite oxidase | 2 Ferricytochrome c [mitochondria] + H2O [cytosol] + Sulfite [cytosol] -> 2 Ferrocytochrome C [mitochondria] + 2 H+ [cytosol] + Sulfate [cytosol] | several | 1.8.2.1 | SUOX | -
Glutathione:cystine oxidoreductase | L Cystine + 2 Reduced glutathione <-> 2 L-Cysteine + Oxidized glutathione | cytosol | 1.8.4.4 | - | -
Cysteine transaminase | 2-Oxoglutarate + L-Cysteine <-> L-Glutamate + Mercaptopyruvate | cytosol | 2.6.1.3, 2.6.1.1 | GOT1 | -
3-mercaptopyruvate sulfurtransferase | Hydrogen cyanide + Mercaptopyruvate -> H+ + Pyruvate + Thiocyanate | cytosol | 2.8.1.2 | MPST | -
Cyanide sulfurtransferase, mitochondrial | Hydrogen cyanide + Thiosulfate -> H+ + Sulfite + Thiocyanate | mitochondria | 2.8.1.1 | TST | -